Metabolic Pathways-skorbut
Atlas of Inflammation Resolution. Organism: Homo sapiens.

Reactions and influences:
1. Glucose => Glucose-6-Phosphate (catalysed by Hexokinase (HK1, HK2, HK3), GCK)
2. Glucose => ADP [secreted] (catalysed by Hexokinase (HK1, HK2, HK3), GCK)
3. Glucose-6-Phosphate => gluconeogenese (catalysed by Glucose-6-phosphatase (G6PC, G6PC2, G6PC3))
4. Glucose-6-Phosphate => 6-Phosphogluconolactone (catalysed by G6PD)
5. Glucose-6-Phosphate => Fructose-6-Phosphate (catalysed by GPI)
6. Glucose-6-Phosphate => Glucose-1-Phosphate (catalysed by Phosphoglucomutase (PGM1, PGM2, PGM3, PGM5))
7. gluconeogenese activates Glucose
8. Glucose => Sorbitol (catalysed by AKR1B1)
9. Sorbitol => Fructose (catalysed by SORD)
10. Fructose => Fructose-6-Phosphate (catalysed by Hexokinase (HK1, HK2, HK3))
11. Fructose => ADP [secreted] (catalysed by Hexokinase (HK1, HK2, HK3), KHK)
12. Fructose => Fructose-1-Phosphate (catalysed by KHK)
13. Fructose-6-Phosphate => Glucose-6-Phosphate (catalysed by GPI)
14. Fructose-6-Phosphate => Fructose-1,6-Bisphosphate (catalysed by Phosphofructokinase 1 (PFKL, PFKM, PFKB))
15. Fructose-6-Phosphate => ADP [secreted] (catalysed by Phosphofructokinase 1 (PFKL, PFKM, PFKB))
16. Fructose-6-Phosphate => Fructose-2,6-Bisphosphate (catalysed by 6-phosphofructo-2-kinases/fructose-2,6-biphosphatases (PFKFB1, PFKFB2, PFKFB3, PFKFB4))
17. Fructose-6-Phosphate => Sedoheptulose-7-Phosphate (catalysed by TALDO1)
18. Fructose-6-Phosphate => Glyceralaldehyde-3-Phosphate (catalysed by TALDO1)
19. Fructose-6-Phosphate => Mannose-6-Phosphate (catalysed by MPI)
20. Fructose-1,6-Bisphosphate => Fructose-6-Phosphate (catalysed by Fructose-1,6-bisphosphatases (FBP1, FBP2))
21. Fructose-1,6-Bisphosphate activates Glyceralaldehyde-3-Phosphate (catalysed by ALDOA)
22. Fructose-1,6-Bisphosphate activates Dihydroxyacetone-Phosphate (catalysed by ALDOA)
23. Glyceralaldehyde-3-Phosphate => 1,3-Bisphosphoglycerate (catalysed by GAPDH)
24. Glyceralaldehyde-3-Phosphate => Xylulosse-5-Phosphate (catalysed by TKT)
25. Glyceralaldehyde-3-Phosphate => Erythrose-4-Phosphate (catalysed by TKT)
26. Glyceralaldehyde-3-Phosphate => Dihydroxyacetone-Phosphate (catalysed by GPD1)
27. 1,3-Bisphosphoglycerate => 3-Phosphoglycerate (catalysed by Phosphoglycerate Kinase (PGK1, PGK2))
28. 1,3-Bisphosphoglycerate => ATP [secreted] (catalysed by Phosphoglycerate Kinase (PGK1, PGK2))
29. 1,3-Bisphosphoglycerate => 2,3-Bisphosphoglycerate (catalysed by BPGM)
30. 3-Phosphoglycerate => 2-Phosphoglycerate (catalysed by Phosphoglyceratemutase (PGAM1, PGAM2))
31. 3-Phosphoglycerate => 3-Phospho-Hydroxy-Pyruvate (catalysed by PHGDH)
32. 2-Phosphoglycerate => 3-Phosphoglycerate (catalysed by Phosphoglyceratemutase (PGAM1, PGAM2))
33. 2-Phosphoglycerate => Phosphoenolpyruvate (catalysed by Enolase (ENO1, ENO2, ENO3))
34. Phosphoenolpyruvate => glycolysis (catalysed by Pyruvate Kinase (PKLR, PKM2))
35. Phosphoenolpyruvate => ATP [secreted] (catalysed by Pyruvate Kinase (PKLR, PKM2))
36. glycolysis activates Pyruvate
37. Pyruvate => Acetaldehyde
38. Pyruvate => Acetyl-CoA (catalysed by Pyruvate Dehydrogenase 1)
39. Pyruvate => Oxalacetate
40. Pyruvate => Alanin (catalysed by GPT)
41. Pyruvate => alpha-Ketogluatarate (catalysed by GPT)
42. Acetaldehyde => Ethanol (catalysed by Alcohol Dehydrogenase (ADH1A, ADH1B, ADH1C, ADH4, ADH5, ADH6, ADH7))
43. Acetaldehyde => Acetate (catalysed by Aldehyde Dehydrogenase (ALDH1A1, ALDH1A2, ALDH1A3, ALDH1B1, ALDH1L1, ALDH1L2, ADH2, ADH3A1, ADH3A2, ADH3B1, ADH3B2, ADH4A1, ADH5A1, ADH6A1, ADH7A1, ADH8A1, ADH9A1, ADH16A1, ADH18A1))
44. Acetyl-CoA => Malonyl-CoA (catalysed by Acetyl-CoA Carboxylase (ACACA, ACACB))
45. Acetyl-CoA => ADP [secreted] (catalysed by Acetyl-CoA Carboxylase (ACACA, ACACB))
46. Acetyl-CoA => Acetoacetyl-CoA (catalysed by acetyl-coenzyme A acetyltransferases (ACAT1, ACAT2))
47. Malonyl-CoA => Malonyl-ACP (catalysed by MCAT)
48. Malonyl-ACP => Acetoacetyl-ACP (catalysed by OXSM)
49. Acetoacetyl-ACP => 3-beta-Hydroxybutyryl-ACP (catalysed by HSD17B8)
50. 3-beta-Hydroxybutyryl-ACP => Beutenonyl-ACP (catalysed by EHHADH)
51. Beutenonyl-ACP => fatty acid synthesis (catalysed by MECR)
52. fatty acid synthesis activates Butyryl-ACP
53. fatty acid synthesis activates Fatty Acid
54. Butyryl-ACP => Acetoacetyl-ACP (catalysed by OXSM)
55. Fatty Acid => Acyl-CoA (catalysed by Acyl-CoA-Synthethase (ACSM1, ACSM2A, ACSM2B, ACSM3, ACSM5, ACSM6, ACSM4))
56. Fatty Acid => Diphosphate (catalysed by Acyl-CoA-Synthethase (ACSM1, ACSM2A, ACSM2B, ACSM3, ACSM5, ACSM6, ACSM4))
57. Fatty Acid => AMP [secreted] (catalysed by Acyl-CoA-Synthethase (ACSM1, ACSM2A, ACSM2B, ACSM3, ACSM5, ACSM6, ACSM4))
58. Acyl-CoA => Enoyl-CoA (catalysed by Acyl-CoA-Dehydrogenase (ACADS, ACADM, ACADL, ACADVL))
59. Acyl-CoA => Acylcarnitin (catalysed by Carnitin-Acyltransferase 2 (CPT1A, CPT1B, CPT1C))
60. Enoyl-CoA => Hydroxyacyl-CoA (catalysed by EHHADH)
61. Hydroxyacyl-CoA => Ketoacyl-CoA (catalysed by HADH)
62. Acylcarnitin => Acyl-CoA (catalysed by CPT2)
63. Acylcarnitin => Carnitin (catalysed by CPT2)
64. Oxalacetate => Citrate (catalysed by CS)
65. Oxalacetate => Phosphoenolpyruvate (catalysed by Phosphoenolpyruvate Carboxykinase (PCK1, PCK2))
66. Citrate => Aconitate (catalysed by Aconitase (ACO1, ACO2))
67. Aconitate => Isocitrate (catalysed by Aconitase (ACO1, ACO2))
68. Isocitrate => alpha-Ketogluatarate (catalysed by isocitrate dehydrogenase 2, isocitrate dehydrogenase)
69. alpha-Ketogluatarate => 3-Phospho-Hydroxy-Pyruvate (catalysed by PSAT1)
70. alpha-Ketogluatarate => Glutamate (catalysed by PSAT1)
71. alpha-Ketogluatarate => Succinyl-CoA (catalysed by OGDH)
72. 3-Phospho-Hydroxy-Pyruvate => 3-Phosphoserine (catalysed by PSAT1)
73. 3-Phospho-Hydroxy-Pyruvate => alpha-Ketogluatarate (catalysed by PSAT1)
74. 3-Phosphoserine => Serine
75. Serine => Pyruvate (catalysed by SDS)
76. Glutamate => Aspartate (catalysed by GOT1, GOT2)
77. Glutamate => alpha-Ketogluatarate (catalysed by GOT1, GOT2)
78. Aspartate => Oxalacetate (catalysed by GOT1, GOT2)
79. Aspartate => Glutamate (catalysed by GOT1, GOT2)
80. Succinyl-CoA => Succinate (catalysed by GDP-Forming SUCL, SUCLA2)
81. Succinyl-CoA => GTP (catalysed by GDP-Forming SUCL, SUCLA2)
82. Succinyl-CoA => ATP [secreted] (catalysed by GDP-Forming SUCL, SUCLA2)
83. Succinate => Fumarate (catalysed by SDHA)
84. Fumarate => Malate (catalysed by FH)
85. Malate => Oxalacetate (catalysed by MDH2, MDH1)
86. Malate => Pyruvate (catalysed by ME1, Malic Enzyme (ME2, ME3))
87. ATP [secreted] => 1,3-Bisphosphoglycerate (catalysed by Phosphoglycerate Kinase (PGK1, PGK2))
88. ATP [secreted] => ADP [secreted] (catalysed by Phosphoglycerate Kinase (PGK1, PGK2), Pyruvate Kinase (PKLR, PKM2))
89. ATP [secreted] => Phosphoenolpyruvate (catalysed by Pyruvate Kinase (PKLR, PKM2))
90. 2,3-Bisphosphoglycerate => 3-Phosphoglycerate
91. Xylulosse-5-Phosphate => Fibulose-5-Phosphate (catalysed by RPE)
92. Xylulosse-5-Phosphate => Glyceralaldehyde-3-Phosphate (catalysed by TKT)
93. Xylulosse-5-Phosphate => Sedoheptulose-7-Phosphate (catalysed by TKT)
94. Xylulosse-5-Phosphate => Fructose-6-Phosphate (catalysed by TKT)
95. Fibulose-5-Phosphate => Xylulosse-5-Phosphate (catalysed by RPE)
96. Fibulose-5-Phosphate => Ribose-5-Phosphate (catalysed by RPIA)
97. Sedoheptulose-7-Phosphate => Xylulosse-5-Phosphate (catalysed by TKT)
98. Sedoheptulose-7-Phosphate => Ribose-5-Phosphate (catalysed by TKT)
99. Sedoheptulose-7-Phosphate => Erythrose-4-Phosphate (catalysed by TALDO1)
100. Sedoheptulose-7-Phosphate => Fructose-6-Phosphate (catalysed by TALDO1)
101. Dihydroxyacetone-Phosphate => Glyceralaldehyde-3-Phosphate (catalysed by GPD2)
102. Fructose-2,6-Bisphosphate => Fructose-6-Phosphate (catalysed by 6-phosphofructo-2-kinases/fructose-2,6-biphosphatases (PFKFB1, PFKFB2, PFKFB3, PFKFB4))
103. Fructose-2,6-Bisphosphate activates Phosphofructokinase 1 (PFKL, PFKM, PFKB)
104. Mannose-6-Phosphate => Fructose-6-Phosphate (catalysed by MPI)
105. Fructose-1-Phosphate activates Dihydroxyacetone-Phosphate (catalysed by ALDOB)
106. Fructose-1-Phosphate activates Glyceraldehyde (catalysed by ALDOB)
107. Glyceraldehyde => Glyceralaldehyde-3-Phosphate (catalysed by TKFC)
108. Glyceraldehyde => ADP [secreted] (catalysed by TKFC)
109. Glyceraldehyde => Glycerol
110. Glycerol => Glycerol-3-Phosphate (catalysed by GK)
111. Glycerol => ADP [secreted] (catalysed by GK)
112. Glycerol-3-Phosphate => Dihydroxyacetone-Phosphate
113. 6-Phosphogluconolactone => 6-Phosphogluconate (catalysed by PGLS)
114. 6-Phosphogluconolactone => Hydron (catalysed by PGLS)
115. 6-Phosphogluconate => Fibulose-5-Phosphate (catalysed by PGD)
116. Mannose => Mannose-6-Phosphate (catalysed by Hexokinase (HK1, HK2, HK3))
117. Mannose => ADP [secreted] (catalysed by Hexokinase (HK1, HK2, HK3))
118. NADPH => Glucose-6-Phosphate (catalysed by G6PD)
119. NADH => Glyceralaldehyde-3-Phosphate (catalysed by GAPDH)
120. H2O => 2-Phosphoglycerate (catalysed by Enolase (ENO1, ENO2, ENO3))
121. Insulin activates 6-phosphofructo-2-kinases/fructose-2,6-biphosphatases (PFKFB1, PFKFB2, PFKFB3, PFKFB4)
122. Glucagon activates Protein kinase A (PRKACA, PRKACB, PRKACG, PRKAR1A, PRKAR1B, PRKAR2A, PRKAR2B)
123. Protein kinase A (PRKACA, PRKACB, PRKACG, PRKAR1A, PRKAR1B, PRKAR2A, PRKAR2B) activates 6-phosphofructo-2-kinases/fructose-2,6-biphosphatases (PFKFB1, PFKFB2, PFKFB3, PFKFB4)
124. NADH => 3-Phosphoglycerate (catalysed by PHGDH)
125. Lactose => UDP-Galactose
126. Lactose => Galactose
127. UDP-Galactose => UDP-Glucose (catalysed by GALT, GALE)
128. UDP-Galactose => Galactose-1-Phosphate (catalysed by GALT)
129. UDP-Glucose => Glucose-1-Phosphate (catalysed by GALT)
130. UDP-Glucose => UDP-Galactose (catalysed by GALT, GALE)
131. UDP-Glucose => glycogen synthesis (catalysed by Glycogen Synthase (GYS1, GYS2))
132. UDP-Glucose => UDP-Glucuronate (catalysed by UGDH)
133. glycogen synthesis => Glucose-1-Phosphate (catalysed by Glycogen Phophorylase (PYGM, PYGL, PYGB))
134. glycogen synthesis activates Glycogen
135. Galactose => Galactose-1-Phosphate (catalysed by Galactokinase (GALK1, GALK2))
136. Galactose => ADP [secreted] (catalysed by Galactokinase (GALK1, GALK2))
137. NADH => Acetaldehyde (catalysed by Aldehyde Dehydrogenase (ALDH1A1, ALDH1A2, ALDH1A3, ALDH1B1, ALDH1L1, ALDH1L2, ADH2, ADH3A1, ADH3A2, ADH3B1, ADH3B2, ADH4A1, ADH5A1, ADH6A1, ADH7A1, ADH8A1, ADH9A1, ADH16A1, ADH18A1))
138. NADPH => Acetaldehyde (catalysed by Aldehyde Dehydrogenase (ALDH1A1, ALDH1A2, ALDH1A3, ALDH1B1, ALDH1L1, ALDH1L2, ADH2, ADH3A1, ADH3A2, ADH3B1, ADH3B2, ADH4A1, ADH5A1, ADH6A1, ADH7A1, ADH8A1, ADH9A1, ADH16A1, ADH18A1))
139. Lactate => Pyruvate (catalysed by Lactate Dehydrogenase (LDHA, LDHB, LDHC))
140. NADH => Lactate (catalysed by Lactate Dehydrogenase (LDHA, LDHB, LDHC))
141. NAD+ => Acetaldehyde (catalysed by Alcohol Dehydrogenase (ADH1A, ADH1B, ADH1C, ADH4, ADH5, ADH6, ADH7))
142. Glycin => Serine (catalysed by Serine Hydroxymethyltransferase (SHMT1, SHMT2))
143. Glycin => Methylene-FH4 (catalysed by Glycine Decarboxylase Complex)
144. Threonine => Glycin
145. Ketoacyl-CoA:CoA [cytosol] activates Acyl-CoA (catalysed by 3-Ketoacyl-Thiolase (ACAA1, ACAA2))
146. Ketoacyl-CoA:CoA [cytosol] activates Acetyl-CoA (catalysed by 3-Ketoacyl-Thiolase (ACAA1, ACAA2))
147. CoA => Acetyl-CoA (catalysed by acetyl-coenzyme A acetyltransferases (ACAT1, ACAT2))
148. Acetyl-CoA:Acetoacetyl-CoA [cytosol] activates HMG-CoA (catalysed by Hydroxymethylglutaryl-CoA synthase (HMGCS1, HMGCS2))
149. HMG-CoA activates Acetyl-CoA (catalysed by Hydroxymethylglutaryl-CoA synthase (HMGCS1, HMGCS2))
150. HMG-CoA activates Acetoacetyl-CoA (catalysed by Hydroxymethylglutaryl-CoA synthase (HMGCS1, HMGCS2))
151. HMG-CoA => Acetoacetate (catalysed by HMGCL)
152. HMG-CoA => Acetyl-CoA (catalysed by HMGCL)
153. Acetoacetate => Acetoacetyl-CoA (catalysed by 3-oxoacid coa-transferase (OXCT1, OXCT2))
154. Acetoacetate => Succinat (catalysed by 3-oxoacid coa-transferase (OXCT1, OXCT2))
155. Acetoacetate => Aceton
156. beta-Hydroxybutyrat => Acetoacetate (catalysed by 3-Hydroxybutyrate dehydrogenase (BDH1, BDH2))
157. NADH => beta-Hydroxybutyrat (catalysed by 3-Hydroxybutyrate dehydrogenase (BDH1, BDH2))
158. beta-Hydroxybutyrat activates ketogenic acid synthesis
159. Gutamate => alpha-Ketogluatarate (catalysed by Glutamate dehydrogenase (GLUD1, GLUD2))
160. Gutamate => ammonium (catalysed by Glutamate dehydrogenase (GLUD1, GLUD2))
161. (R)-methylmalonyl-CoA => Succinyl-CoA (catalysed by MMUT)
162. (S)-methylmalonyl-CoA => (R)-methylmalonyl-CoA (catalysed by MCEE)
163. propionyl-CoA => (S)-methylmalonyl-CoA (catalysed by Propionyl-CoA carboxylase (PCCA, PCCB))
164. Citrate:CoA:ATP [cytosol] activates Acetyl-CoA
165. Citrate:CoA:ATP [cytosol] activates Oxalacetate
166. Citrate:CoA:ATP [cytosol] activates ADP [secreted]
167. Citrate:CoA:ATP [cytosol] activates phosphate

Genes: GCK, HK1, HK2, HK3, G6PC1, G6PC2, G6PC3, G6PD, GPI, FBP1, FBP2, PFKL, PFKM, ALDOA, GAPDH, BPGM, PGAM1, PGAM2, ENO1, ENO2, ENO3, PGLS, PFKFB1, PFKFB2, PFKFB3, PFKFB4, PGD, RPIA, RPE, TALDO1, TKT, PGK1, PGK2, PKLR, PKM, AKR1B1, SORD, PGM1, PGM2, PGM3, PGM5, KHK, MPI, ALDOB, TKFC, GK, GPD1, GPD2, PHGDH, GALE, GYS1, GYS2, PYGM, PYGL, PYGB, GALK1, GALK2, GALT, UGDH, PSAT1, ALDH1A1, ALDH1A2, ALDH1A3, ALDH1B1, ALDH1L1, ALDH1L2, ADH1B, LDHA, LDHB, LDHC, ADH1A, ADH1C, ADH4, ADH5, ADH6, ADH7, SDS, PRKACA, PRKACB, PRKACG, PRKAR1A, PRKAR1B, PRKAR2A, PRKAR2B, SHMT1, SHMT2, AMT, GLDC, DLD, GCSH, PDHA1, PDHB, ACACA, ACACB, ME2, ME3, ME1, PCK1, PCK2, GPT, MCAT, OXSM, HSD17B8, EHHADH, MECR, ACSM1, ACSM2A, ACSM2B, ACSM3, ACSM5, ACSM6, ACSM4, ACADS, ACADM, ACADL, ACADVL, CPT2, CPT1A, CPT1B, CPT1C, HADH, ACAA1, ACAA2, ACAT1, ACAT2, HMGCS1, HMGCS2, HMGCL, BDH1, BDH2, OXCT1, OXCT2, CS, ACO1, ACO2, IDH1, IDH2, IDH3A, IDH3B, OGDH, GLUD1, GLUD2, MDH1, MDH2, GOT1, GOT2, FH, SDHA, SUCLA2, SUCLG1, SUCLG2, MMUT, MCEE, PCCA, PCCB

Small molecules and drugs: GTP, ATP, ADP, AMP, Glucose, Glucose-6-Phosphate, 6-Phosphogluconolactone, 6-Phosphogluconate, Fructose-6-Phosphate, Fructose-1,6-Bisphosphate, Hydron, 1,3-Bisphosphoglycerate, 3-Phosphoglycerate, 2,3-Bisphosphoglycerate, 2-Phosphoglycerate, Phosphoenolpyruvate, Fructose-2,6-Bisphosphate, Insulin, Glucagon, Fibulose-5-Phosphate, Xylulosse-5-Phosphate, Ribose-5-Phosphate, Sedoheptulose-7-Phosphate, Erythrose-4-Phosphate, Pyruvate, Sorbitol, Fructose, Fructose-1-Phosphate, Glucose-1-Phosphate, Mannose-6-Phosphate, Mannose, Dihydroxyacetone-Phosphate, Glyceraldehyde, Glycerol-3-Phosphate, Glycerol, 3-Phospho-Hydroxy-Pyruvate, Galactose-1-Phosphate, Galactose, UDP-Glucose, UDP-Galactose, Lactose, Glycogen, UDP-Glucuronate, 3-Phosphoserine, alpha-Ketogluatarate, Glutamate, Glyceralaldehyde-3-Phosphate, Serine, Acetaldehyde, Ethanol, Acetate, Lactate, Glycin, Methylene-FH4, Threonine, Acetyl-CoA, Malonyl-ACP, HMG-CoA, Acetoacetyl-CoA, Malonyl-CoA, Oxalacetate, Citrate, Aconitate, Isocitrate, Succinyl-CoA, Succinate, Malate, Fumarate, Acetoacetyl-ACP, Aspartate, Alanin, 3-beta-Hydroxybutyryl-ACP, Beutenonyl-ACP, Butyryl-ACP, Fatty Acid, Acyl-CoA, Diphosphate, Enoyl-CoA, Acylcarnitin, Carnitin, Ketoacyl-CoA, Hydroxyacyl-CoA, Acetoacetate, beta-Hydroxybutyrat, Aceton, Succinat, Gutamate, ammonium, (R)-methylmalonyl-CoA, (S)-methylmalonyl-CoA, propionyl-CoA, NADPH, H2O, phosphate, NADH, NAD+, CoA

Outcomes and processes: ketogenic acid synthesis, glycolysis, fatty acid synthesis, glycogen synthesis, gluconeogenese